One subsystem of Taffi2014 - Extension of metabolic reconstruction of Pseudomonas putida KT2440 with aerobic pathway of PCBs degradation (BioModels MODEL1407250000), a genome-scale metabolic model of Pseudomonas putida: 13 reactions and 12 genes.

1. Metanesulfonate reductase (NADPH2), EC 1.8.2.2
   Methanethiol + 3 H2O + 3 NADP+ <=> 4 H+ + methanesulfonate + 3 NADPH  (cytoplasm)
   Evidence: PMID 10583393, 8586629, 10482527

2. FMNH2-dependent monooxygenase (methanesulfonate), EC 1.14.14.34, 1.14.14.5, 1.14.14.
   Reduced FMN + methanesulfonate + O2 => Formaldehyde + FMN + H2O + H+ + Sulfite  (cytoplasm)
   Genes: PP_0238

3. FMN reductase, EC 1.5.1.-, 1.5.1.38, 1.5.1.39
   FMN + H+ + NADPH => Reduced FMN + NADP+  (cytoplasm)
   Genes: PP_0236

4. FMNH2-dependent monooxygenase, EC 1.14.14.5
   Reduced FMN + Isethionic acid + O2 => FMN + Glycolaldehyde + H2O + H+ + Sulfite  (cytoplasm)
   Genes: PP_0238

5. sulfite reductase (NADPH2), EC 1.8.2.2
   5 H+ + 3 NADPH + Sulfite => 3 H2O + Hydrogen sulfide + 3 NADP+  (cytoplasm)
   Genes: (PP_0860) and (PP_2371)

6. FMNH2-dependent monooxygenase (ethanesulfonate)
   ethanesulfonate + Reduced FMN + O2 => Acetaldehyde + FMN + H2O + H+ + Sulfite  (cytoplasm)
   Genes: PP_0238

7. FMNH2-dependent monooxygenase (pentanesulfonate)
   Reduced FMN + O2 + pentanesulfonate => FMN + H2O + H+ + pentanal + Sulfite  (cytoplasm)
   Genes: PP_0238

8. FMNH2-dependent monooxygenase
   Reduced FMN + O2 + Taurine => Aminoacetaldehyde + FMN + H2O + H+ + Sulfite  (cytoplasm)
   Genes: PP_0238

9. sulfate transport via ABC system (periplasm), EC 3.6.3.25
   ATP [cytoplasm] + H2O [cytoplasm] + Sulfate [periplasm] => ADP [cytoplasm] + H+ [cytoplasm] + Phosphate [cytoplasm] + Sulfate [cytoplasm]
   Genes: (PP_5171) and (PP_5168) and (PP_5170) and (PP_5169)
   Evidence: PMID 10583393

10. sulfate adenylyltransferase, EC 2.7.7.4
   ATP + H+ + Sulfate => Adenosine 5'-phosphosulfate + Diphosphate  (cytoplasm)
   Genes: PP_1303 and PP_1304

11. adenosine 5'-phosphosulfate reductase, EC 1.8.4.10
   Adenosine 5'-phosphosulfate + Reduced thioredoxin => AMP + 2 H+ + Sulfite + Oxidized thioredoxin  (cytoplasm)
   Genes: PP_2328

12. Taurine dioxygenase, EC 1.14.11.17
   2-Oxoglutarate + O2 + Taurine => Aminoacetaldehyde + CO2 + H+ + Sulfite + Succinate  (cytoplasm)
   Genes: PP_0230

13. thiosulfate transport via ABC system (periplasm), EC 3.6.3.25
   ATP [cytoplasm] + H2O [cytoplasm] + Thiosulfate [periplasm] => ADP [cytoplasm] + H+ [cytoplasm] + Phosphate [cytoplasm] + Thiosulfate [cytoplasm]
   Genes: (PP_5171) and (PP_5168) and (PP_5170) and (PP_5169)
   Evidence: PMID 10583393

Genes: PP_2328, PP_0238, PP_0236, PP_1303, PP_1304, PP_0860, PP_2371, PP_5171, PP_5168, PP_5170, PP_5169, PP_0230

Subsystem: Sulfur Metabolism